NADPH oxidase and P38 MAPK activation leading to reproductive failure in Caenorhabditis elegans
Adverse outcome pathway 207, AOP-Wiki. Short name: NADPH oxidase activation leading to reproductive failure

Abstract:
NADPH oxidases are proteins that transfer electrons across biological membranes. The biological function of this enzymes is the generation of reactive oxygen species(ROS). ROS may be involved in mediation of apoptosis via variety cellular effects like oxidative stress, DNA damage and mitochondrial damage, and finally lead to reproductive failure. This AOP is constituted the MIE as NADPH oxidase activation, KEs as Reactive Oxygen Species (ROS) formation, oxidative stress, mitochondrial damage, DNA damage and apoptosis, and AO as reproductive failure. Silver nanoparticles (AgNPs) are used as stressor. To experimentally validate the link between MIE, KEs and AO, C. elegans functional genetic tools are used. C. elegans functional mutants involved in each MIE and KE, such as, bli-3 (NADPH Oxidase), pmk-1 (P38 MAPK), hif-1 (Transcription factor), fmo-2 (Effector), cyp35a2 (Effector), sod-3 (Effector), nth-1 (DNA damage/repair) and ndx-4 (DNA damage/repair).

Events in order:
1. Molecular initiating event: Activation, NADPH Oxidase [molecular level]
2. Key event: Increase, Oxidative Stress / Activation, PMK-1 P38 MAPK [cellular level]
3. Key event: Increase, Reactive oxygen species [cellular level]
4. Key event: Activation, HIF-1 [cellular level]
5. Key event: Increased, DNA Damage-Repair [cellular level]
6. Key event: Increase, Mitochondrial dysfunction [cellular level]
7. Key event: Apoptosis [cellular level]
8. Adverse outcome: Reproductive failure [individual level]

Causal links:
- Activation, NADPH Oxidase -> Increase, Reactive oxygen species (adjacent, evidence high)
- Increase, Oxidative Stress / Activation, PMK-1 P38 MAPK -> Increase, Reactive oxygen species (adjacent, evidence high)
- Increase, Oxidative Stress / Activation, PMK-1 P38 MAPK -> Increased, DNA Damage-Repair (adjacent, evidence high)
- Increase, Oxidative Stress / Activation, PMK-1 P38 MAPK -> Increase, Mitochondrial dysfunction (adjacent, evidence high)
- Increase, Oxidative Stress / Activation, PMK-1 P38 MAPK -> Activation, HIF-1 (adjacent, evidence high)
- Activation, HIF-1 -> Apoptosis (adjacent, evidence high)
- Increased, DNA Damage-Repair -> Apoptosis (adjacent, evidence high)
- Increase, Mitochondrial dysfunction -> Apoptosis (adjacent, evidence high)
- Apoptosis -> Reproductive failure (adjacent, evidence high)

Prototypical stressors: Silver nanoparticles

Taxa (evidence): Caenorhabditis elegans (high)
Life stages: All life stages
Sex: Unspecific

Known modulating factors:
Modulating Factor (MF) | Influence or Outcome | KER(s) involved
| |